Organism: Homo sapiens
Source: iPTMnet

Substrates (phosphorylation sites) (3):
- APC (APC regulator of Wnt signaling pathway): S1504 (neXtProt); S1505 (neXtProt); S1507 (neXtProt); S1510 (neXtProt); PMID 17910481
- FOXO1 (forkhead box O1): S322 (HPRD); PMID 11980723
- LRP6 (LDL receptor related protein 6): T1479 (neXtProt); T1479 (SIGNOR); PMID 16341016

Enzyme: CSNK1G1 (casein kinase 1 gamma 1)
